EPA
KEGG compound C11487
Also called: N-Ethylphenylacetamide; N-Ethyl-2-phenylacetamide

Properties
* Formula: C10H13NO
* Exact mass: 163.0997
* Mol weight: 163.22

Cross-references
* CAS: 5465-00-9
* PubChem: 13657
* J-GLOBAL: J386.925C
